Published model iCR744: Glycerophospholipid metabolism
Organism: an organism that the file does not name
2 reactions and 2 genes.
The model file names no subsystems; reactions are grouped by the subsystem or pathway that their identifiers have in BiGG, VMH, KEGG or MetaCyc, so a group may be only a fragment of its pathway.

1. glycerol-3-phosphate dehydrogenase (NAD) (G3PD1), EC 1.1.1.8, 1.1.1.94
   glyc3p + nad <=> dhap + h + nadh  (cytoplasm)
   Genes: Rfer_1313

2. glycerol-3-phosphate dehydrogenase (menaquinone 7) (G3PD4)
   glyc3p + mqn7 => dhap + mql7  (cytoplasm)
   Genes: Rfer_3670